Reaction: water (CHEBI:15377) + dipeptide zwitterion (CHEBI:90799) => L-alpha-amino acid zwitterion (CHEBI:59869) + L-alpha-amino acid zwitterion (CHEBI:59869)

Catalytic residues:
- Gly202 (Gly193 in PDB 1pq5 chain A, CATH 2.40.10.10), main-N: electrostatic stabiliser, hydrogen bond donor, transition state stabiliser
- Ser204 (Ser195 in PDB 1pq5 chain A, CATH 2.40.10.10), main-N: electrostatic stabiliser, transition state stabiliser
- Gln201 (Gln192 in PDB 1pq5 chain A, CATH 2.40.10.10), main-N: electrostatic stabiliser, hydrogen bond donor, transition state stabiliser
- His65 (His56 in PDB 1pq5 chain A, CATH 2.40.10.10): hydrogen bond acceptor, hydrogen bond donor, proton acceptor, proton donor
- Asp108 (Asp99 in PDB 1pq5 chain A, CATH 2.40.10.10): activator, electrostatic stabiliser, hydrogen bond acceptor
- Ser204 (Ser195 in PDB 1pq5 chain A, CATH 2.40.10.10): covalently attached, electrostatic stabiliser, hydrogen bond acceptor, hydrogen bond donor, nucleofuge, nucleophile, proton acceptor, proton donor
- Asp203 (Asp194 in PDB 1pq5 chain A, CATH 2.40.10.10), main-N: electrostatic stabiliser, hydrogen bond donor, transition state stabiliser

Mechanism proposal 1 (rating 3 of 3): The key feature of the mechanism is the presence of the catalytic triad of serine, histidine and aspartate. Serine, having been deprotonated by histidine, attacks the carbonyl of the substrate. The negatively charged tetrahedral intermediate is stabilised by the oxyanion hole, while the positive charge on histidine is stabilised by the aspartate residue. When the tetrahedral intermediate collapses, the amide bond of the substrate is broken. The acylenzyme intermediate is hydrolysed by a water molecule, activated by histidine, to release the product and restore the enzyme to its active state.
Step 1. His56 in a Ser-His-Asp triad deprotonates Ser195. Activated Ser195 then attacks the carbonyl carbon of the peptide bond in a nucleophilic addition.
Step 2. The oxyanion initiates an elimination reaction that cleaves the peptide bond, releasing the new N-terminus of the protein, which protonates from His56.
Step 3. His56 deprotonates water, which attacks the carbonyl carbon bound to Ser195 in a nucleophilic addition.
Step 4. The oxyanion initiates an elimination that cleaves the acyl bond to Ser195, releasing the C-terminus of the protein. Ser195 then deprotonates His56, regenerating the active site.
Chemical components: bimolecular nucleophilic addition, enzyme-substrate complex formation, intermediate terminated, overall product formed, native state of enzyme regenerated, enzyme-substrate complex cleavage, unimolecular elimination by the conjugate base, intermediate collapse, overall reactant used, intermediate formation, proton transfer
References: (PMID:12937176); (PMID:11948789); (PMID:21097875); (PMID:24598752)

The enzyme is trypsin (EC 3.4.21.4), M-CSA entry 173. Reference protein:  (P35049) of Fusarium oxysporum (Fusarium vascular wilt).
The mechanism of the serine proteases is commonly believed to be among the best understood of all enzymes. As their name suggests, they are involved in hydrolysis of proteins using a serine nucleophile. As well as the active site, there is also a 'specificity pocket' which determines which amino acids the enzyme will cleave at. For trypsin, this pocket contains a negatively charged residue, which results in it having a preference for cleaving at positively charged residues i.e. lysine or arginine.
